An enzyme

## Reaction
  D-arabinitol 1-phosphate + NAD+ = D-xylulose 5-phosphate + NADH + H+

## Reactions in KEGG
  D-Arabinitol 1-phosphate + NAD+ <=> D-Xylulose 5-phosphate + NADH + H+ (R09544)

## Substrates
  D-arabinitol 1-phosphate; NAD+

## Products
  D-xylulose 5-phosphate; NADH; H+

The enzyme described above: D-arabitol-phosphate dehydrogenase
EC 1.1.1.301
Class: Oxidoreductases > Acting on the CH-OH group of donors > With NAD+ or NADP+ as acceptor
Systematic name: D-arabinitol-phosphate:NAD+ oxidoreductase
Also called: APDH; D-arabitol 1-phosphate dehydrogenase; D-arabitol 5-phosphate dehydrogenase; D-arabinitol 1-phosphate dehydrogenase; D-arabinitol 5-phosphate dehydrogenase

## Comment
  This enzyme participates in arabinitol catabolism. The enzyme also converts D-arabinitol 5-phosphate to D-ribulose 5-phosphate at a lower rate [1].

## Orthologs
  D-arabitol-phosphate dehydrogenase (apdH, APDH, K19648)

## History
  EC 1.1.1.301 created 2010

## References
  Povelainen M et al. Biochemical and genetic characterization of a novel enzyme of pentitol metabolism: D-arabitol-phosphate dehydrogenase. Biochem J 371:191-7 (2003) PMID:12467497
